Pathway figure: Complement activation pathways and the mechanism of action of vilobelimab
Paper: A Targeted Blockade of Terminal C5a Is Critical to Management of Sepsis and Acute Respiratory Distress Syndrome: The Mechanism of Action of Vilobelimab. Matthew W. McCarthy, et al. Int J Mol Sci. 2025 Oct;26(19). PMC12524425, F1
Possible Homo sapiens genes, matched automatically to the figure's text: C5, C5AR1, SEMA6A, SPINK5, LINC00689, C3, ERVK-2, C6, C7, C8A, C8B, C8G, C9

Caption: Complement activation pathways and the mechanism of action of vilobelimab. Classical, lectin, and alternative complement activation pathways converge on the generation of active complement split products and the MAC. In this pathway, C5 convertases bind via the MG7 domain of C5, cleaving C5 into its components, C5a and C5b. The extrinsic pathway represents an additional route of complement activation. In this pathway, proteolytic enzymes such as thrombin or plasmin bind to and cleave C5 at or near its scissile bond, to generate C5a. Overactivation of C5a amplifies the innate immune response, contributing to cytokine storm, tissue damage, and multi-organ dysfunction. Vilobelimab blocks C5a generated through both the extrinsic pathway as well as conventional complement pathways, interrupting this inflammatory cascade, while also allowing C5b to be generated as part of MAC formation. By interrupting the inflammatory cascade (X), vilobelimab presumably decreases coagulation, NET formation, ROS generation, granular enzymes release, vascular injury, the cytokine storm, and tissue injury. MAC graphic adapted from Serna et al. [29] licensed by CC BY 4.0. MAC, membrane attack complex; NETs, neutrophil extracellular traps; ROS, reactive oxygen species
